Inactivated, 5-HTR (serotonin receptors) leads to Brain-derived neurotrophic factor (BDNF) gene expression, reduced
Key event relationship 1446, AOP-Wiki
Upstream event: Inactivated, 5-HTR (serotonin receptors)
Downstream event: Brain-derived neurotrophic factor (BDNF) gene expression, reduced

Part of:
- Network of SSRIs (selective serotonin reuptake inhibitors) (AOP 214)
- Serotonin transporter activation to depression (AOP 224)
- Serotonin transporter activation to agitation (AOP 225)